Activation of angiopoietin like protein 4
Key event 2168, AOP-Wiki

Level of organisation: Cellular
Upstream events: Activation of PPAR
Downstream events: increased，Vascular endothelial dysfunction

Part of:
- Demethylation of PPAR promotor leading to vascular disrupting effects (AOP 510, as key event)